Curated chemical-gene interactions, Comparative Toxicogenomics Database
Organism: Homo sapiens

Effects on cell and tissue processes:
- [bisphenol AF co-treated with the compound analog co-treated with bisphenol S co-treated with Methoxychlor] results in increased positive regulation of intracellular estrogen receptor signaling pathway, in Mammary Glands, Human, Cell Line, Tumor (PMID 27473340)
- the compound analog results in increased positive regulation of intracellular estrogen receptor signaling pathway, in Mammary Glands, Human, Cell Line, Tumor (PMID 27473340)

Compound: Dichloroethylenes (MeSH D004000)
